Organism: Schizosaccharomyces pombe (strain 972 / ATCC 24843) (Fission yeast)

Sub-pathway: (S)-dihydroorotate from bicarbonate
Step 1 of 3: Multifunctional protein ura1, gene ura1, UniProt Q09794, EC 6.3.5.5, 3.5.1.2, 6.3.4.16, 2.1.3.2
  hydrogencarbonate + L-glutamine + 2 ATP + H2O = carbamoyl phosphate + L-glutamate + 2 ADP + phosphate + 2 H(+) [RHEA:18633] PMID:8590465
  L-glutamine + H2O = L-glutamate + NH4(+) [RHEA:15889] PMID:8590465
  hydrogencarbonate + NH4(+) + 2 ATP = carbamoyl phosphate + 2 ADP + phosphate + 2 H(+) [RHEA:18029] PMID:8590465
  carbamoyl phosphate + L-aspartate = N-carbamoyl-L-aspartate + phosphate + H(+) [RHEA:20013] PMID:8590465
  Cofactors: Mg(2+), Mn(2+)
  Regulation: Both CPSase and ATCase activities are feedback inhibited by the end product UTP.
  Evidence for the pathway: curator inference (PMID:8590465)
Step 2 of 3: Multifunctional protein ura1, gene ura1, UniProt Q09794, EC 6.3.5.5, 3.5.1.2, 6.3.4.16, 2.1.3.2
  hydrogencarbonate + L-glutamine + 2 ATP + H2O = carbamoyl phosphate + L-glutamate + 2 ADP + phosphate + 2 H(+) [RHEA:18633] PMID:8590465
  L-glutamine + H2O = L-glutamate + NH4(+) [RHEA:15889] PMID:8590465
  hydrogencarbonate + NH4(+) + 2 ATP = carbamoyl phosphate + 2 ADP + phosphate + 2 H(+) [RHEA:18029] PMID:8590465
  carbamoyl phosphate + L-aspartate = N-carbamoyl-L-aspartate + phosphate + H(+) [RHEA:20013] PMID:8590465
  Cofactors: Mg(2+), Mn(2+)
  Regulation: Both CPSase and ATCase activities are feedback inhibited by the end product UTP.
  Evidence for the pathway: curator inference (PMID:8590465)
Step 3 of 3: Probable dihydroorotase, gene ura2, UniProt Q9UTI0, EC 3.5.2.3
  (S)-dihydroorotate + H2O = N-carbamoyl-L-aspartate + H(+) [RHEA:24296]
  Cofactors: Zn(2+)

Sub-pathway: orotate from (S)-dihydroorotate (quinone route)
Step 1 of 1: Dihydroorotate dehydrogenase (quinone), mitochondrial, gene ura3, UniProt P32747, EC 1.3.5.2
  (S)-dihydroorotate + a quinone = orotate + a quinol [RHEA:30187]
  Cofactors: FMN
  Location: Mitochondrion inner membrane; Single-pass membrane protein

Sub-pathway: UMP from orotate
Step 1 of 2: Orotate phosphoribosyltransferase, gene ura5, UniProt O94331, EC 2.4.2.10
  orotidine 5'-phosphate + diphosphate = orotate + 5-phospho-alpha-D-ribose 1-diphosphate [RHEA:10380]
Step 2 of 2: Orotidine 5'-phosphate decarboxylase, gene ura4, UniProt P14965, EC 4.1.1.23
  orotidine 5'-phosphate + H(+) = UMP + CO2 [RHEA:11596]

Pathway: UMP biosynthesis via de novo pathway (pyrimidine metabolism) in Schizosaccharomyces pombe (strain 972 / ATCC 24843) (Fission yeast).
